Organism: Homo sapiens

Steps:

1. Phosphorylation
Reaction: GTP + ADP <=> ATP + GDP
Takes place in: cell
Catalysed by: NME5 | NME3 | NME1 | NME7 | NME2 | NME4 | NME6

Members (7): NME1, NME2, NME3, NME4, NME5, NME6, NME7

Pathway: ATP + GDP = ADP + GTP ( Folate metabolism )
INOH (Pathway Commons 12) MI0024537